Organism: Staphylococcus aureus (strain USA300)

Sub-pathway: CO(2) and NH(3) from carbamoyl phosphate
Step 1 of 1: Carbamate kinase 1, gene arcC1 (SAUSA300_1063), UniProt Q2FHR7, EC 2.7.2.2
  hydrogencarbonate + NH4(+) + ATP = carbamoyl phosphate + ADP + H2O + H(+) [RHEA:10152]
  Location: Cytoplasm
Step 1 of 1: Carbamate kinase 2, gene arcC2 (SAUSA300_2567), UniProt Q2FDM7, EC 2.7.2.2
  hydrogencarbonate + NH4(+) + ATP = carbamoyl phosphate + ADP + H2O + H(+) [RHEA:10152]
  Location: Cytoplasm
Step 1 of 1: Carbamate kinase 3, gene arcC3 (SAUSA300_0061), UniProt Q2FKJ8, EC 2.7.2.2
  hydrogencarbonate + NH4(+) + ATP = carbamoyl phosphate + ADP + H2O + H(+) [RHEA:10152]
  Location: Cytoplasm

Pathway: carbamoyl phosphate degradation (metabolic intermediate metabolism) in Staphylococcus aureus (strain USA300).
